MNXR120083: reaction in the MetaNetX namespace

Reaction: a [TusA]-L-cysteine + a [Rhd protein] persulfide = a [Rhd protein]-L-cysteine + a [TusA sulfur-carrier protein]-S-sulfanyl-L-cysteine
Mass and charge balanced.
Compounds:
- a [TusA]-L-cysteine (MNXM147415; metacycM:TusA-L-cysteine), C3H5NOS*2, charge 0, SMILES [*]N[C@@H](CS)C([*])=O
- a [Rhd protein] persulfide (MNXM147960; metacycM:RhD-Persulfides), C3H5NOS2*2, charge 0, SMILES [*]N[C@@H](CSS)C([*])=O
- a [Rhd protein]-L-cysteine (MNXM147961; metacycM:Rhd-L-Cysteine), C3H5NOS*2, charge 0, SMILES [*]N[C@@H](CS)C([*])=O
- a [TusA sulfur-carrier protein]-S-sulfanyl-L-cysteine (MNXM147964; metacycM:TusA-Persulfides), C3H5NOS2*2, charge 0, SMILES [*]N[C@@H](CSS)C([*])=O
EC numbers: 2.8.1

The same reaction in each source database:
- MetaCyc RXN-16434: a [Rhd protein] persulfide + a [TusA]-L-cysteine => a [TusA sulfur-carrier protein]-S-sulfanyl-L-cysteine + a [Rhd protein]-L-cysteine
